L-cystathionine L-homocysteine-lyase (deaminating; pyruvate-forming)
KEGG reaction R01286

## Equation
L-Cystathionine + H2O <=> L-Homocysteine + Ammonia + Pyruvate

## Compounds
H2O (C00001, H2O)
Ammonia (C00014, NH3)
Pyruvate (C00022, C3H4O3)
L-Homocysteine (C00155, C4H9NO2S)
L-Cystathionine (C02291, C7H14N2O4S)

## Substrate-product pairs
L-Homocysteine / L-Cystathionine (RC00069)
Pyruvate / L-Cystathionine (RC00488)

## Pathways
Cysteine and methionine metabolism (map00270)
Metabolic pathways (map01100)
Biosynthesis of secondary metabolites (map01110)
Biosynthesis of amino acids (map01230)

## Modules
Methionine biosynthesis, aspartate => homoserine => methionine (M00017)

## Enzymes
cysteine-S-conjugate beta-lyase (EC 4.4.1.13)

## Orthologs
kynurenine---oxoglutarate transaminase / cysteine-S-conjugate beta-lyase / glutamine---phenylpyruvate transaminase (CCBL, K00816): human KYAT3, KYAT1
cysteine-S-conjugate beta-lyase (metC, K01760): budding yeast IRC7, STR3; Arabidopsis CBL; E. coli metC
cysteine-S-conjugate beta-lyase (patB, malY, K14155): E. coli malY

## Cross-references
RHEA: 13968
